Complex: VANGL2-PSD95 complex
Species: Rattus norvegicus
Database: CORUM
Description: Vangl2 specifically binds to the third PDZ domain of PSD-95 (DLG4).
Synonyms: VANGL2-DLG4 complex
Cell line: brain
Purification: confocal microscopy; coimmunoprecipitation; pull down
Reference: PMID 23567299

Subunits (2):
- Vangl2 (VANGL planar cell polarity protein 2): Vang-like protein 2
- Dlg4 (discs large MAGUK scaffold protein 4): Disks large homolog 4
